# PTS system, arbutin-, cellobiose-, and salicin-specific II component
KEGG module M00272
Class: Structural complex > Environmental information processing > Phosphotransferase system (PTS)
This entry has been withdrawn from the current release.

Required orthologs, block by block
1. complex of sugar PTS system EIIA component (crr, K02777) + PTS system, beta-glucoside (arbutin/salicin/cellobiose)-specific IIB component (PTS-Asc-EIIB, ascF, K02752) + beta-glucoside (arbutin/salicin/cellobiose) PTS system EIICB component (ascF, K02753) Genes: E. coli crr, ascF.

Logical definition
K02777+K02752+K02753

Pathways
  Glycolysis / Gluconeogenesis
  Phosphotransferase system (PTS)
